EC 2.1.1.75: apigenin 4'-O-methyltransferase (BRENDA)
Reaction: S-adenosyl-L-methionine + apigenin = S-adenosyl-L-homocysteine + acacetin
Class: Transferases > Transferring one-carbon groups > Methyltransferases
Synonyms: flavonoid O-methyltransferase, methyltransferase, flavonoid
KEGG pathways: Flavone and flavonol biosynthesis
MetaCyc pathways: acacetin biosynthesis; salvigenin biosynthesis

Protein:
- Robinia pseudoacacia [Kuroki 1981]
- A0A1X9Y2Y6; Plagiochasma appendiculatum [Liu 2017]
- FOMT3 (K0I7Q2), FOMT5 (K0ICR0); Ocimum basilicum [Berim 2018]

Natural substrates and products:
- S-adenosyl-L-methionine + 5,7,4'-trihydroxyflavone -> S-adenosyl-L-homocysteine + 4'-methoxy-5,7-dihydroxyflavone (enzyme is involved in biosynthesis of 4'-methoxylated flavonoids); Robinia pseudoacacia [Kuroki 1981]
- S-adenosyl-L-methionine + apigenin -> S-adenosyl-L-homocysteine + acacetin; Ocimum basilicum, Plagiochasma appendiculatum [Berim 2018, Liu 2017]

Substrates and products:
- no activity with baicalein, acacetin, caffeic acid, caffeoyl aldehyde, caffeoyl alcohol, 5-hydroxyconiferyl aldehyde, and 5-hydroxyconiferyl alcohol; Plagiochasma appendiculatum [Liu 2017]
- S-adenosyl-L-methionine + 5,7,4'-trihydroxyflavone -> S-adenosyl-L-homocysteine + 4'-methoxy-5,7-dihydroxyflavone (i.e. apigenin; product: i.e. acacetin); Robinia pseudoacacia [Kuroki 1981]
- S-adenosyl-L-methionine + apigenin -> S-adenosyl-L-homocysteine + acacetin; Ocimum basilicum [Berim 2018]
- S-adenosyl-L-methionine + apigenin -> S-adenosyl-L-homocysteine + acacetin (100% activity); Plagiochasma appendiculatum [Liu 2017]
- S-adenosyl-L-methionine + genistein -> ? (less than 1% activity compared to apigenin); Plagiochasma appendiculatum [Liu 2017]
- S-adenosyl-L-methionine + genkwanin -> S-adenosyl-L-homocysteine + apigenin-7,4'-dimethyl ether; Ocimum basilicum [Berim 2018]
- S-adenosyl-L-methionine + genkwanin -> S-adenosyl-L-homocysteine + apigenin-7,4'-dimethyl ether (about 10% activity compared to apigenin); Plagiochasma appendiculatum [Liu 2017]
- S-adenosyl-L-methionine + kaempferol -> ? (about 10% activity compared to apigenin); Plagiochasma appendiculatum [Liu 2017]
- S-adenosyl-L-methionine + luteolin -> ? (about 35% activity compared to apigenin); Plagiochasma appendiculatum [Liu 2017]
- S-adenosyl-L-methionine + naringenin -> ? (less than 1% activity compared to apigenin); Plagiochasma appendiculatum [Liu 2017]
- S-adenosyl-L-methionine + quercetin -> ? (about 10% activity compared to apigenin); Plagiochasma appendiculatum [Liu 2017]
- S-adenosyl-L-methionine + scutellarein -> ? (about 18% activity compared to apigenin); Plagiochasma appendiculatum [Liu 2017]
- S-adenosyl-L-methionine + scutellarein-7-methyl ether -> S-adenosyl-L-homocysteine + ladanein; Ocimum basilicum [Berim 2018]

Metals and ions:
- not affected by Mg2+; Plagiochasma appendiculatum [Liu 2017]

Activators (+):
- 2-mercaptoethanol (5 mM, required for optimum activity); Robinia pseudoacacia [Kuroki 1981]

Inhibitors (-):
- luteolin; Plagiochasma appendiculatum [Liu 2017]
- S-adenosyl-L-homocysteine (0.1 mM, 47% inhibition); Robinia pseudoacacia [Kuroki 1981]

Ki:
- 0.2928 mM for luteolin (at pH 7.5 and 37°C); Plagiochasma appendiculatum [Liu 2017]

KM:
- 0.031 mM for apigenin (at pH 7.5 and 37°C); Plagiochasma appendiculatum [Liu 2017]
- 0.031 mM for S-adenosyl-L-methionine; Robinia pseudoacacia [Kuroki 1981]
- 0.05 mM for apigenin; Robinia pseudoacacia [Kuroki 1981]
- 0.0521 mM for luteolin (at pH 7.5 and 37°C); Plagiochasma appendiculatum [Liu 2017]

kcat:
- 0.08 s-1 for luteolin (at pH 7.5 and 37°C); Plagiochasma appendiculatum [Liu 2017]
- 0.117 s-1 for apigenin (at pH 7.5 and 37°C); Plagiochasma appendiculatum [Liu 2017]

Source tissue:
- callus; Robinia pseudoacacia [Kuroki 1981]
- seedling; Robinia pseudoacacia [Kuroki 1981]
- shoot; Robinia pseudoacacia [Kuroki 1981]

pH optimum:
- 7.5; Plagiochasma appendiculatum [Liu 2017]
- 9 (glycine-NaOH buffer); Robinia pseudoacacia [Kuroki 1981]

pH range:
- 7.5-10 (about 50% of activity maximum at pH 7.5 and 10, glycine-NaOH buffer); Robinia pseudoacacia [Kuroki 1981]
- 7.5-9 (the enzyme shows high catalytic activity over the pH range 7.5-9.0); Plagiochasma appendiculatum [Liu 2017]

Temperature optimum:
- 37 °C; Plagiochasma appendiculatum [Liu 2017]

Cloning:
- expressed in Escherichia coli BL21(DE3) cells; Plagiochasma appendiculatum [Liu 2017]
- expressed in Saccharomyces cerevisiae strain INVSc-1; Ocimum basilicum [Berim 2018]

Purification:
- Ni-NTA Sefinose column chromatography; Plagiochasma appendiculatum [Liu 2017]

Names used:
- F4'OMT; Ocimum basilicum, Plagiochasma appendiculatum [Berim 2018, Liu 2017]
- flavonoid O-methyltransferase; Ocimum basilicum [Berim 2018]
- FOMT3; Ocimum basilicum [Berim 2018]
- FOMT5; Ocimum basilicum [Berim 2018]

References:
[Kuroki 1981] Kuroki, G.; Poulton, J.E. The para-O-methylation of apigenin to acacetin by cell-free extracts of Robinia pseudoacacia L. (1981), Z. Naturforsch. C, 36c, 916-920.
[Berim 2018] Berim, A.; Gang, D.R. Production of methoxylated flavonoids in yeast using ring A hydroxylases and flavonoid O-methyltransferases from sweet basil (2018), Appl. Microbiol. Biotechnol., 102, 5585-5598 .
[Liu 2017] Liu, H.; Xu, R.X.; Gao, S.; Cheng, A.X. The functional characterization of a site-specific apigenin 4'-O-methyltransferase synthesized by the liverwort species Plagiochasma appendiculatum (2017), Molecules, 22, 759 .